Accounting for eXentricities: Analysis of the X Chromosome in GWAS Reveals X-Linked Genes Implicated in Autoimmune Diseases
Accounting for eXentricities: Analysis of the X Chromosome in GWAS Reveals X-Linked Genes Implicated in Autoimmune Diseases. Diana Chang, et al. PLoS One. 2014;9(12):e113684. PMC4257614, F4

All 22 X-linked protein-coding genes that showed evidence of association and replication () are denoted by black diamonds and are presented together with genes that interact with them (grey circles) (). Physical interactions refer to documented protein-protein interactions. Genetic interactions represent genes where perturbations to one gene affect another. Predicted interactions were obtained from orthology to interactions present in other organisms . All but four of these 22 genes share interacting partners according to these known and predicted interactions. Results of a pathway analysis based on this interactome are presented in .

Candidate Homo sapiens genes, from OCR of the figure and alias matching: GTF2F1, APPBP2, EFHC2, TNK2, ECHDC2, ADAM15, RUSC2, HAND2, APP, MCF2, CST11, CENPI, CENPA, IL13, HDAC4, TGFBR1, IL13RA2, MAGEE2, HDAC2, FZD4, GAGE10, GAGE12H, GPR34, GNA13, USP7, PARVB, CAPNS1, HSP90AA1, MOB1B, RORC, RIBC2, FANCM, LGALS3, B3GNT2
Candidate Mus musculus genes, from OCR of the figure and alias matching: Gtf2f1, Appbp2, Efhc2, Tnk2, Echdc2, Adam15, Rusc2, Hand2, App, Mcf2, Cst11, Cenpi, Cenpa, Il13, Hdac4, Tgfbr1, Il13ra2, Magee2, Hdac2, Fzd4, Gpr34, Gna13, Usp7, Parvb, Capns1, Hsp90aa1, Mob1b, Rorc, Ribc2, Fancm, Lgals3, B3gnt2
